Regulator: LCMT1
Type: protein
Organism: Homo sapiens
Identifier: Q9UIC8
Protein name: Leucine carboxyl methyltransferase 1

Targets:
- LCMT1 up-regulates the activity of PPP2CA by methylation at Leu309. PMID 18394995
- LCMT1 up-regulates the activity of PPP2CB by methylation at Leu309. PMID 18394995